TP53INP1 (Homo sapiens): relations recorded in Comparative Toxicogenomics Database
Pathway Commons computed the links between genes from records about chemicals. Many just mean that two genes share a chemical or a treatment in the cited papers.

TP53INP1 has its expression controlled by MIR190A [PMID 21750348]; PIK3CA [PMID 20453058]; TP53 [PMID 11511362, 15016801, 16557594, 17982676].
TP53INP1 is affected by (-)-demecolcine [PMID 23649840]; 17alpha-ethynylestradiol [PMID 20170705, 25064622]; 17beta-estradiol [PMID 16202921, 19167446, 21185374, 23019147, 31614463]; 5-aza-2'-deoxycytidine [PMID 18803327]; 5-fluorouracil [PMID 16510598, 16557594, 17039268, 17982676]; Arsenic [PMID 19945496]; Arsenic Trioxide [PMID 19763917]; CGP 52608 [PMID 28238834]; Copper [PMID 16391388]; Dasatinib [PMID 20579391]; Enterolactone [PMID 19167446]; FR900359 [PMID 37730182]; Resveratrol [PMID 15767336, 19167446, 26341291]; Rosiglitazone [PMID 25596134]; Vincristine [PMID 23649840]; adefovir pivoxil [PMID 25596134]; afimoxifene [PMID 21233418]; aflatoxin B1 [PMID 20106945, 21632981, 21641981, 33354967]; all-trans-retinoic acid [PMID 21934132, 23830798, 33167477]; benzo[a]pyrene [PMID 20106945, 21632981, 22316170, 26238291, 27901495]; benzo[a]pyrene diol epoxide I [PMID 20382639, 26238291]; bis(2-chloroethyl) sulfide [PMID 25102026]; bisphenol A [PMID 20170705, 21786754, 25181051, 29275510, 32145629]; cadmium dichloride [PMID 25596134]; carbamazepine [PMID 25979313].
TP53INP1 is affected by chloroacetaldehyde [PMID 25596134]; cidofovir anhydrous [PMID 25596134]; cisplatin [PMID 19561079, 21151649, 21532991, 25450742, 25596134, 27392435]; clodronic acid [PMID 25596134]; copper(II) sulfate [PMID 19549813]; coumestrol [PMID 19167446]; deoxynivalenol [PMID 31863870]; dicrotophos [PMID 28302478]; dimethylarsinous acid [PMID 20886546]; dioxygen [PMID 25596134]; disodium selenite [PMID 24383545]; estrogen [PMID 21233418]; ethyl methanesulfonate [PMID 23649840]; fenofibrate [PMID 25596134]; fluvastatin [PMID 16996129]; formaldehyde [PMID 23649840]; gemcitabine [PMID 16570353, 17039268]; genistein [PMID 18847459, 23019147, 26865667, 29458080]; hydrogen peroxide [PMID 20044591, 21179406]; hydroquinone [PMID 23416264]; ibuprofen [PMID 25596134]; ifosfamide [PMID 25596134]; irinotecan [PMID 18927307]; lucanthone [PMID 21148553]; metformin [PMID 25596134].
TP53INP1 is affected by methotrexate [PMID 21678067]; methyl methanesulfonate [PMID 23649840]; methylmercury chloride [PMID 28001369]; ochratoxin A [PMID 30559759]; paracetamol [PMID 22230336, 33387578]; phenobarbital [PMID 19159669]; potassium bromate [PMID 30559759]; potassium chromate [PMID 22714537]; quercetin [PMID 21632981, 30152185]; raloxifene hydrochloride [PMID 21185374]; silicon dioxide [PMID 25895662]; sodium arsenite [PMID 28595984, 34032870]; sunitinib [PMID 31533062]; temozolomide [PMID 31758290]; trichostatin A [PMID 18803327]; tris(2-butoxyethyl) phosphate [PMID 29024780]; urethane [PMID 28818685]; valproic acid [PMID 25064622, 25979313, 29154799]; zoledronic acid [PMID 16996129].
TP53INP1 is in a complex with MIR190A; RORA.